An enzyme

[Reaction]
  protoheme + 2 H+ = protoporphyrin + Fe2+

[Reactions in KEGG]
  Protoporphyrin + Fe2+ <=> Heme + 2 H+ (R00310)

[Substrates]
  protoheme; H+

[Products]
  protoporphyrin; Fe2+

[Pathways]
  Porphyrin metabolism (map00860)
  Metabolic pathways (map01100)
  Biosynthesis of secondary metabolites (map01110)

The enzyme described above: protoporphyrin ferrochelatase
EC 4.98.1.1
Class: Lyases > ATP-independent chelatases > Forming coordination complexes
Systematic name: protoheme ferro-lyase (protoporphyrin-forming)
Also called: ferro-protoporphyrin chelatase; iron chelatase (ambiguous); heme synthetase (ambiguous); heme synthase (ambiguous); protoheme ferro-lyase; ferrochelatase (ambiguous)

[Comment]
  The enzyme catalyses the terminal step in the heme biosynthesis pathways of eukaryotes and Gram-negative bacteria. The reaction is catalysed only in the reverse direction.

[Orthologs]
  protoporphyrin/coproporphyrin ferrochelatase (hemH, FECH, K01772): human FECH; budding yeast HEM15; Arabidopsis FC2, FC1; E. coli hemH

[History]
  EC 4.98.1.1 created 1965 as EC 4.99.1.1, modified 2016, transferred 2021 to EC 4.98.1.1

[References]
  PORRA RJ and JONES OT. Studies on ferrochelatase. 1. Assay and properties of ferrochelatase from a pig-liver mitochondrial extract. Biochem J 87:181-5 (1963) PMID:13972328
  PORRA RJ and JONES OT. Studies on ferrochelatase. 2. An in vestigation of the role offerrochelatase in the biosynthesis of various haem prosthetic groups. Biochem J 87:186-92 (1963) PMID:13972329
  Bloomer JR et al. The enzyme defect in bovine protoporphyria. Studies with purified ferrochelatase. J Biol Chem 262:667-71 (1987) PMID:3805002
